conserved hypothetical protein (PA4783); also called yedA

Organism: Pseudomonas aeruginosa PAO1
Location: Cytoplasmic Membrane

Gene Ontology
Component: membrane